Pathway figure: Metabolic pathways leading to synthesis of metabolites found differentially present in hop organogenic cultures
Paper: Organogenic nodule development in hop (Humulus lupulus L.): Transcript and metabolic responses. Ana M Fortes, et al. BMC Genomics. 2008;9:445-445. PMC2573896, F9

Caption: Metabolic pathways leading to synthesis of metabolites found differentially present in hop organogenic cultures. Metacyc database was used to elucidate metabolic networks . For simplicity reasons all reactions were shown as unidirectional. Full and dashed arrows represent direct and indirect biochemical reactions respectively. Glycolysis I pathway is highlighted in grey boxes. Genes which were found differentially expressed and could be integrated with metabolomics data are shown. DAHPS, 3-deoxy-D-arabino-heptulosonate-7-phosphate synthase.
